Protein: TGFB1 (transforming growth factor beta 1)
Organism: Homo sapiens
Source: PhosphoSitePlus regulatory sites
Protein type: Motility/polarity/chemotaxis; Secreted; Secreted, signal peptide
UniProt: P01137

Modified sites with a known effect (1):
- K315 ubiquitylation: WKWIHEPkGYHANFC | domain TGF_beta | function: protein degradation | note: p62-dependent autophagic degradation of TGFB1 | PMID 35701426
